Curated chemical-gene interactions, Comparative Toxicogenomics Database
Organism: organism not stated

The compound results in decreased activity of protein:
- ACHE (PMID 21251949)

Effects on cell and tissue processes:
- the compound results in increased histamine secretion mediated by immunoglobulin (PMID 8812242)
- the compound results in increased leukocyte degranulation, in Mast Cells (PMID 8789791)

Compound: Malathion (MeSH D008294)
